Curated chemical-gene interactions, Comparative Toxicogenomics Database
Organism: organism not stated

The compound results in decreased activity of protein:
- PDE5A (PMID 29298510)

Interactions in context:
- [the compound results in decreased activity of PDE5A protein] which results in decreased degradation of Cyclic GMP (PMID 29298510)

Effects on cell and tissue processes:
- the compound results in increased negative regulation of cytosolic calcium ion concentration, in Penis, Muscle, Smooth, Vascular, Myocytes, Smooth Muscle, Cells, Cultured (PMID 29298510)

Compound: ginsenoside Rk3 (MeSH C472075)
